Organism: Escherichia coli
Category: Metabolite Pathway / Metabolic

Summary
The biosynthesis of Valine and L-leucine from pyruvic acid starts with pyruvic acid interacting with a hydrogen ion through a acetolactate synthase / acetohydroxybutanoate synthase resulting in a release of a carbon dioxide, a (S)-2-acetolactate. The latter compound then interacts with a hydrogen ion through a NADPH-driven acetohydroxy acid isomeroreductase resulting in the release of a NADP, a (R) 2,3-dihydroxy-3-methylvalerate. The latter compound is then dehydrated by a dihydroxy acid dehydratase resulting in the release of a water molecule an 3-methyl-2-oxovaleric acid. The 3-methyl-2-oxovaleric acid can produce an L-valine by interacting with a L-glutamic acid through a Valine Transaminase resulting in the release of a Oxoglutaric acid and a L-valine. The 3-methyl-2-oxovaleric acid then interacts with an acetyl-CoA and a water molecule through a 2-isopropylmalate synthase resulting in the release of a hydrogen ion, a Coenzyme A and a 2-Isopropylmalic acid. The isopropylimalic acid is then hydrated by interacting with a isopropylmalate isomerase resulting in a 3-isopropylmalate. This compound then interacts with an NAD driven 3-isopropylmalate dehydrogenase resulting in a NADH, a hydrogen ion and a 2-isopropyl-3-oxosuccinate. The latter compound then interacts with hydrogen ion spontaneously resulting in a carbon dioxide and a ketoleucine. The ketoleucine then interacts with a L-glutamic acid through a branched-chain amino-acid aminotransferase resulting in the oxoglutaric acid and L-leucine.

Reactions
1. Hydrogen Ion + 2 Pyruvic acid => Carbon dioxide + (S)-2-Acetolactate; enzyme: acetolactate synthase / acetohydroxybutanoate synthase (ilvH, ilvI); EC 2.2.1.6
2. (S)-2-Acetolactate <=> 3-Hydroxy-3-methyl-2-oxobutanoic acid; enzyme: acetohydroxy acid isomeroreductase (ilvC); EC 1.1.1.86
3. (R)-2,3-Dihydroxy-isovalerate + Hydrogen Ion + NADPH => (R) 2,3-Dihydroxy-3-methylvalerate + NADP; enzyme: acetohydroxy acid isomeroreductase (ilvC); EC 1.1.1.86
4. (R) 2,3-Dihydroxy-3-methylvalerate => Water + 3-Methyl-2-oxovaleric acid; enzyme: dihydroxy acid dehydratase (ilvD)
5. L-Glutamic acid + 3-Methyl-2-oxovaleric acid => L-Valine + Oxoglutaric acid; enzyme: Valine Transaminase (ilvE)
6. Water + 3-Methyl-2-oxovaleric acid + Acetyl-CoA => Coenzyme A + Hydrogen Ion + 2-Isopropylmalic acid; enzyme: 2-isopropylmalate synthase (leuA); EC 2.3.3.13
7. 2-Isopropylmalic acid => Water + Isopropylmaleate; enzyme: isopropylmalate isomerase (leuC, leuD); EC 4.2.1.33
8. Water + Isopropylmaleate => 3-Isopropylmalate; enzyme: isopropylmalate isomerase (leuC, leuD)
9. 3-Isopropylmalate + NAD => NADH + Hydrogen Ion + 2-Isopropyl-3-oxosuccinate; enzyme: 3-isopropylmalate dehydrogenase (leuB), D-malate dehydrogenase [decarboxylating] (dmlA); EC 1.1.1.83
10. Hydrogen Ion + 2-Isopropyl-3-oxosuccinate => Carbon dioxide + Ketoleucine; spontaneous
11. L-Glutamic acid + Ketoleucine => Oxoglutaric acid + L-Leucine; enzyme: branched-chain amino-acid aminotransferase (ilvE); EC 2.6.1.42

Linked pathways
Glycolysis and Pyruvate Dehydrogenase (SMP0000807) via Pyruvic acid

Proteins
Branched-chain-amino-acid aminotransferase (ilvE, P0AB80); Acetolactate synthase isozyme 3 large subunit (ilvI, P00893); 3-isopropylmalate dehydrogenase (leuB, P30125); 3-isopropylmalate dehydratase small subunit (leuD, P30126); 2-isopropylmalate synthase (leuA, P09151); Acetolactate synthase isozyme 3 small subunit (ilvH, P00894); 3-isopropylmalate dehydratase large subunit (leuC, P0A6A6); Dihydroxy-acid dehydratase (ilvD, P05791); Ketol-acid reductoisomerase (ilvC, P05793); D-malate dehydrogenase [decarboxylating] (dmlA, P76251)

Metabolites
(R) 2,3-Dihydroxy-3-methylvalerate; (R)-2,3-Dihydroxy-isovalerate; (S)-2-Acetolactate; 2-Isopropyl-3-oxosuccinate; 2-Isopropylmalic acid; 3-Hydroxy-3-methyl-2-oxobutanoic acid; 3-Isopropylmalate; 3-Methyl-2-oxovaleric acid; Acetyl-CoA; Carbon dioxide; Coenzyme A; Hydrogen Ion; Isopropylmaleate; Ketoleucine; L-Glutamic acid; L-Leucine; L-Valine; NAD; NADH; NADP; NADPH; Oxoglutaric acid; Pyruvic acid; Water

References
PMID 13130553, PMID 6308579, PMID 1630901, PMID 9278503, PMID 3003115, PMID 1379743, PMID 7771772, PMID 3315862, PMID 3550695, PMID 16738553, PMID 3897211, PMID 392469, PMID 2124684

Pathway: Secondary Metabolites: Valine and L-Leucine Biosynthesis from Pyruvate (SMP0000994, PW000978)